Organism: Acidiphilium cryptum (strain JF-5)

Sub-pathway: (R)-pantothenate from (R)-pantoate and beta-alanine
Step 1 of 1: Pantothenate synthetase, gene panC (Acry_0555), UniProt A5FVZ7, EC 6.3.2.1
  (R)-pantoate + beta-alanine + ATP = (R)-pantothenate + AMP + diphosphate + H(+) [RHEA:10912]
  Location: Cytoplasm
  Function: Catalyzes the condensation of pantoate with beta-alanine in an ATP-dependent reaction via a pantoyl-adenylate intermediate.
  Evidence for the pathway: by sequence model

Pathway: (R)-pantothenate biosynthesis (cofactor biosynthesis) in Acidiphilium cryptum (strain JF-5).
